Organism: Arabidopsis thaliana
Source: AraCyc 15.0

Reaction steps:
1. an electron-transfer quinone + succinate [in] => an electron-transfer quinol + fumarate [in] (EC 1.3.5.1)
   enzyme: AT2G46390.1, encoded by SDH8 (AT2G46390.1); located in mitochondrial membrane; evidence: computational
   enzyme: AT1G47420.1, encoded by SDH5 (AT1G47420.1); located in mitochondrial membrane; evidence: computational
   enzyme: succinate dehydrogenase, encoded by SDH2-3 (AT5G65165.1), SDH1-2 (AT2G18450.1), SDH2-1 (AT3G27380.1)
   enzyme: AT5G66760.1, encoded by SDH1-1 (AT5G66760.1); evidence: computational
   enzyme: AT3G47833.1, encoded by SDH7A (AT3G47833.1); located in mitochondrial membrane; evidence: computational
   enzyme: AT2G46505.1, encoded by SDH4 (AT2G46505.1); evidence: computational
   enzyme: AT5G40650.1, encoded by SDH2-2 (AT5G40650.1); evidence: computational
   enzyme: complex II subunit 3-1, encoded by SDH3-1 (AT5G09600.1)
   enzyme: succinate dehydrogenase, encoded by SDH1-1 (AT5G66760.1) + SDH2-2 (AT5G40650.1) + SDH3-2 (AT4G32210.1) + SDH4 (AT2G46505.1) + SDH5 (AT1G47420.1) + SDH6 (AT1G08480.1) + SDH7A (AT3G47833.1) + SDH8 (AT2G46390.1); activated by an ubiquinol, ATP; inhibited by oxaloacetate, thenoyl trifluoro acetone; located in mitochondrial inner membrane; evidence: experimental, PMID 12374303
   enzyme: AT1G08480.1, encoded by SDH6 (AT1G08480.1); located in mitochondrial membrane; evidence: computational
   enzyme: succinate dehydrogenase (ubiquinone), encoded by SDH7B (AT5G62575.2); located in mitochondrial inner membrane; evidence: computational
2. fumarate + H2O => (S)-malate (EC 4.2.1.2)
   enzyme: fumarase, encoded by FUM2 (AT5G50950.1); evidence: experimental, PMID 20202172
   enzyme: fumarate hydratase, encoded by FUM1 (AT2G47510.1); located in mitochondrion; evidence: computational
3. (S)-malate + NAD+ <=> H+ + oxaloacetate + NADH (EC 1.1.1.37)
   enzyme: malate dehydrogenase, encoded by PMDH2 (AT5G09660.4), PMDH1 (AT2G22780.1); located in peroxisome; evidence: computational
   enzyme: malate dehydrogenase, encoded by c-NAD-MDH1 (AT1G04410.1), c-NAD-MDH3 (AT5G56720.1), c-NAD-MDH2 (AT5G43330.1), AT3G53910.1; evidence: computational
   enzyme: malate dehydrogenase, encoded by PMDH1 (AT2G22780.1); located in peroxisome; evidence: computational, experimental, PMID 17376163
   enzyme: malate dehydrogenase (NAD), gene not recorded; evidence: experimental, PMID 9774405. Note: A NAD-MDH activity was detected in chloroplasts purified from either spinach or Arabidopsis [PMID 9774405]. The enzyme activity was not regulated by redox, i.e. incubation with dithiothreitol.
   enzyme: malate dehydrogenase (NAD), encoded by pNAD-MDH (AT3G47520.1); located in chloroplast; evidence: experimental, PMID 9774405. Note: A NAD-MDH activity was detected in chloroplasts purified from either spinach or Arabidopsis [PMID 9774405]. The enzyme activity was not regulated by redox, i.e. incubation with dithiothreitol. A cDNA clone of the Arabidopsis enzyme was isolated.
   enzyme: malate dehydrogenase, encoded by mMDH1 (AT1G53240.1), mMDH2 (AT3G15020.1); located in mitochondrion; evidence: computational
   enzyme: malate dehydrogenase, encoded by mMDH1 (AT1G53240.1); located in mitochondrion; evidence: experimental, PMID 9774405, 20876337
   enzyme: malate dehydrogenase, encoded by cyMDH; Km oxaloacetate 3230 µM, NADH 390 µM; kcat oxaloacetate 2027 /s; evidence: experimental, PMID 15388227. Note: A cDNA of a wheat cytosolic malate dehydrogenase was isolated and expressed in E.coli. The recombinant enzyme was then purified and characterized. The calculated Kcat/Km indicated that the forward reaction (malate oxidation, OAA synthesis) in the cytosol is very low, about 28-fold lower than the reverse reaction (OAA reduction, malate synthesis) [PMID 15388227].  The enzyme activity was NAD+/NADH-specific. No detected activity was observed when either NADP+ or NADPH was added [PMID 15388227].
   enzyme: AT2G22780.1, encoded by PMDH1 (AT2G22780.1); located in peroxisome; evidence: computational
   enzyme: malate dehydrogenase, encoded by mMDH2 (AT3G15020.1); located in mitochondrion; evidence: computational, experimental, PMID 20876337
   enzyme: malate dehydrogenase, encoded by pNAD-MDH (AT3G47520.1); located in chloroplast; evidence: computational, experimental, PMID 9774405
   enzyme: malate dehydrogenase, encoded by PMDH2 (AT5G09660.4); located in peroxisome; evidence: experimental, PMID 17376163, 9774405
   enzyme: malate dehydrogenase, gene not recorded; evidence: experimental, PMID 11773530. Note: When adding malate into purified wheat mitochondria, an efflux of oxaloacetate was observed indicating of malate oxidation by a mitochondrial MDH [PMID 11773530].
   enzyme: malate dehydrogenase (NAD), encoded by cMDH; Km oxaloacetate 421 µM, NADH 37 µM, NAD+ 363 µM, (S)-malate 3710 µM; evidence: experimental, PMID 9721676. Note: Little information on plant cytosolic MDH is known. cDNA of a cytosolic MDH was isolated from alfafa. The cDNA was expressed in E. coli and the recombinant protein purified and assayed [PMID 9721676]. The enzyme specificity constant (Kcat/Km) was calculated for the forward and reverse reactions and indicated a 5-fold higher specificity for malate synthesis. This is different from the wheat cytosolic MDH which was indicated to have a 28-fold higher specificity for malate synthesis [PMID 15388227].
   enzyme: AT3G47520.1, encoded by pNAD-MDH (AT3G47520.1); located in chloroplast; evidence: computational
   enzyme: AT5G09660.4, encoded by PMDH2 (AT5G09660.4); located in peroxisome; evidence: computational
   enzyme: AT3G53910.1, encoded by AT3G53910.1; evidence: computational
   enzyme: malate dehydrogenase, encoded by pNAD-MDH (AT3G47520.1); located in chloroplast; evidence: computational
4. oxaloacetate + ATP => CO2 + phosphoenolpyruvate + ADP (EC 4.1.1.49)
   enzyme: phosphoenolpyruvate carboxykinase (ATP), encoded by AT5G65690.2, AT3G04530.1; evidence: computational
   enzyme: phosphoenolpyruvate carboxykinase, encoded by PCK1 (AT4G37870.1); located in cytosol; evidence: experimental, PMID 19807880

Genes (28): SDH8, SDH5, SDH2-3, SDH1-1, SDH7, SDH1-2, SDH4, SDH2-2, SDH3-1, SDH3-2, SDH6, SDH2-1, FUM2, FUM1, PMDH2, c-NAD-MDH1, PMDH1, c-NAD-MDH3, MDH, mMDH1, cyMDH, c-NAD-MDH2, mMDH2, AT3G53910, cMDH, PCK2, PCK1, PPCK2

This is the pathway superpathway of glyoxylate cycle and fatty acid degradation

Identifier: PWY-561
Pathway class: Generation of Precursor Metabolite and Energy
Linked pathways: phosphoenolpyruvate -> gluconeogenesis I
Evidence: experimental
References: PMID 11173291

Summary:
General Information: This superpathway links the conversion of fatty acids to carbohydrates. The conversion via glyoxylate cycle has been studied primarily in oil seed plants such as castor bean, peanut, sunflower, oilseed rape and the model plant Arabidopsis thaliana where lipids rather than carbohydrates are the major seed storage reserve. In this process fatty acids are converted to soluble carbohydrates, normally sucrose, which is subsequently translocated from lipid storage cells such as seed endosperm to growing seedlings. In some oilseed plants, such as Arabidopsis, which store lipids mainly in cotyledons of embryo instead of in endosperms, the conversion of lipids to sucrose for translocation is less significant. Some evidence suggests that stored lipids are involved in respiration by filling in the TCA cycle with intermediate products of the glyoxylate cycle [PMID 11173291].

At the onset of seed germination, lipids are broken down to fatty acids in the lipid bodies. The derived fatty acids then enter the glyoxysomes, which are specialized form of peroxisomes only present temporarily during seed germination. Within the glyoxysomes, fatty acids are broken down to Acetyl-CoA through fatty acid β-oxidation II (core pathway). Acetyl-CoA then enters the glyoxylate cycle. The net result of the glyoxylate cycle is the conversion of two molecules of acetyl-CoA to one succinate molecule. Succinate is believed to diffuse out of the glyoxysome and is converted to malate in the mitochondrion by sharing some same reactions of the TCA cycle. In the cytosol, malate is further converted to oxaloacetate and enters the gluconeogenesis pathway to produce glucose and ultimately sucrose.
